CC2D1A: innate immunity interactions
Curated in InnateDB. Organism: Homo sapiens.

- CC2D1A physically associates with Mavs (physical association). anti tag coimmunoprecipitation, epithelial cell, embryonic kidney cell line, PMID 22833682
- Mavs and DDX58 physically associate with CC2D1A (physical association). anti tag coimmunoprecipitation, epithelial cell, embryonic kidney cell line, PMID 22833682
- Mavs and IFIH1 physically associate with CC2D1A (physical association). anti tag coimmunoprecipitation, epithelial cell, embryonic kidney cell line, PMID 22833682